Phytanic Acid
Homo sapiens, Comparative Toxicogenomics Database, MeSH D010831

Phytanic Acid binds to protein:
- PPARA, PPARD, PPARG (PMID 23843199)
- RXRB (PMID 11939783)
